Reaction: Gly-Phe-4-methoxynaphthylamide + H2O <-> Gly-Phe + 4-Methoxynaphthylamine (SABIO-RK)

Homo sapiens: enzyme (EC 3.4.14.1).
  Gly-Phe-4-methoxynaphthylamide + H2O => Gly-Phe + 4-Methoxynaphthylamine; recombinant; pH 6; Km(Gly-Phe-4-methoxynaphthylamide) 6.5e-05 to 7.5e-05 ± 7e-06 M, kcat 750 ± 60 s^-1
  Gly-Phe-4-methoxynaphthylamide + H2O => 4-Methoxynaphthylamine + Gly-Phe; pH 6; Km(Gly-Phe-4-methoxynaphthylamide) 6.5e-05 to 7.5e-05 ± 7e-06 M, kcat 150 ± 12 s^-1
  H2O + Gly-Phe-4-methoxynaphthylamide => Gly-Phe + 4-Methoxynaphthylamine; rate law Inhibition; recombinant; pH 6; Ki(Cystatin C) 5e-10 M